# FACT complex
Organism: Mus musculus
Complex Portal accession: CPX-433
Also called: Facilitator of chromatin transactions complex; Heterodimeric transcriptional elongation factor FACT
Assembly: Heterodimer

FACT is an H2A-H2B histone chaperon complex that helps reorganize nucleosomes in an ATP-independent fashion. It is involved in various processes related to chromatin dynamics: DNA replication, DNA damage and repair, transcription initiation and elongation. Binds histone H2A-H2B dimers and possibly small amounts of H3H4. Facilitates RNA Pol II driven transcription through chromatin by destabilizing nucleosomal structure so that one of the H2A-H2B dimers is removed upon RNA Pol II passage. Subsequently brings back the histones and thereby maintains nucleosome integrity after RNA Pol II passage. Interacts with the active forms of the MCM complexes facilitating its unwinding activity.

Properties: The acidic C-terminus of the Spt16 subunit (933-1047aa) is essential for the FACT-nucleosome interaction. Ssrp1 residues 547-615 bind to DNA. Based on purification yields, it has been estimated that there are more than 100,000 molecules of FACT complex per cell. This is sufficient for FACT to be targeted to a large proportion of active genes.

Gene Ontology: nucleosome disassembly (GO:0006337); FACT complex (GO:0035101); DNA binding (GO:0003677); nucleosome assembly (GO:0006334); nucleus (GO:0005634); histone binding (GO:0042393)

Components:
- Ssrp1 (FACT complex subunit SSRP1, UniProt Q08943), 1 copy
- Supt16 (FACT complex subunit SPT16, UniProt Q920B9), 1 copy

Evidence: biological system reconstruction evidence based on orthology evidence used in manual assertion (ECO:0005544)
References: PMID 21454601, PMID 21807128, PMID 21362547